RNU2-1 (Homo sapiens): relations recorded in Comparative Toxicogenomics Database

RNU2-1 is affected by cadmium atom [PMID 24376830].